Predicted human protein complexes, hu.MAP 2.0, confidence level 2 of 5 (1 is the highest)

Complex 03636: CDKN2A, CDK4
Complex 03639: SRP14, SRP9
Complex 03641: GPAT4, CHP1
Complex 03642: SPECIALin_UniProt_but_no_gene, PRAMEF4, PRAMEF5
Complex 03644: DOCK10, DOCK9, PAAT
Complex 03645: GATAD2A, ZNF219, KDM1A, RBBP4, HDAC1, HDAC2, CHD4, MBD3, MBD2, MTA2
Complex 03649: WDR18, TEX10, PELP1, SENP3, LAS1L, NOL9
Complex 03651: HEPACAM, C1orf87
Complex 03652: PDHA1, OGDHL, PDHX, KGD4, DLD
Complex 03659: TNIP1, CRHBP
Complex 03663: TRAPPC9, BCL2L14
Complex 03667: NUDCD1, DHX8
Complex 03685: STRADA, STK11
Complex 03687: NAP1L1, NPM1, NCL
Complex 03692: NFE2L3, MAFK
Complex 03693: IKZF4, IKZF3
Complex 03694: PPP2CA, PPME1
Complex 03696: TNFAIP1, KCTD13, KCTD10
Complex 03699: VPS25, VPS36, SNF8
Complex 03700: ARHGEF7, ARHGEF6, GIT2, GIT1
Complex 03706: CYP4A22, CYP4A11
Complex 03713: FBXO48, RRM1
Complex 03716: TBC1D15, GRAMD4
Complex 03721: HNRNPK, HNRNPL, LDHB, RBMX
Complex 03729: RHOBTB2, RHOBTB1, APBB3
Complex 03734: AKIRIN2, AKIRIN1
Complex 03736: SPINDOC, SPIN1, SPIN3
Complex 03739: SNRNP200, HNRNPC, RALY
Complex 03749: RPL9;RPL9P7;RPL9P8;RPL9P9, RPL36AL, RPL26L1, RPL27A, RPL13A, RPS27L, RPL37A, RPS27A, RPL35A, RPL18A, RPS15A, RPL37, RPS11, RPLP2, RPL18, RPS19, RPL11, RPLP1, RPS10, RPS18, RPL13, RPS15, RPL34, RPL3L, RPS24, RPL36, RPL24, RPL17, RPS4X, RPL39, RPL38, RPL7A, RPL32, RPS20, RPL19, RPL31, RPS12, RPL15, RPL22, RPS13, RPS23, RPS27, RPL26, RPS16, RPS14, RPS25, RPL14, RPL12, RPS7, RPS2, RPS5, RPS6, RPL5, RPS3, RPSA, FAU
Complex 03751: MAGT1, TCTN2, CLGN
Complex 03767: FNIP1, FNIP2
Complex 03773: TNFSF13B, MAP3K15, FHIP2A, MAP3K5, HOOK2
Complex 03775: MAP4K5, CDRT15
Complex 03777: NR1H2, RXRG, RXRA
Complex 03778: NOP58, CEBPZ, GLYR1, NOP56, GNL3, FBL
Complex 03781: HOXA3, GUSB
Complex 03783: PIP4K2A, PIP4K2C, PIP4K2B, MEX3B
Complex 03790: TRAP1, LTA4H, HINT1
Complex 03792: NUP107, WDR59, NUP37, SEC13, WDR24, MIOS
Complex 03801: FAM219A, NBN